Organism: Homo sapiens

Regulation collected from pathway and interaction resources:
1. hsa-miR-199a-5p targets the mRNA of [this gene product] [miRTarBase; PMID 35873641]
2. hsa-miR-199b-5p targets the mRNA of [this gene product] [miRTarBase; PMID 24608802]
3. Binding partners, no direction known: DRAP1 [HPRD, HuRI, IntAct, SPIKE; PMID 16189514, 25416956, 32296183, 16713569]; RUNX1T1 [HPRD, SPIKE; PMID 16189514, 16713569]; TAF6L [HINT, HuRI, IntAct; PMID 33961781, 34811519, 25416956, 32296183]

Intercellular roles and location: intracellular

Target: TAF9B
Identifier: Q9HBM6
Protein name: Transcription initiation factor TFIID subunit 9B